apo-salmochelin esterase
Rhea reaction RHEA:60420

Enzyme classification: EC 3.1.1.107, apo-salmochelin esterase
Equation: triglucosyl-enterobactin + H2O = [N-(C-5-[deoxy-beta-D-glucosyl]-2,3-dihydroxybenzoyl)-L-serine]3 + H(+)
Left side:
- triglucosyl-enterobactin: CHEBI:142960; formula C48H57N3O30, charge 0; SMILES O=C(N[C@H]1COC(=O)[C@@H](NC(=O)c2cc([C@@H]3O[C@H](CO)[C@@H](O)[C@H](O)[C@H]3O)cc(O)c2O)COC(=O)[C@@H](NC(=O)c2cc([C@@H]3O[C@H](CO)[C@@H](O)[C@H](O)[C@H]3O)cc(O)c2O)COC1=O)c1cc([C@@H]2O[C@H](CO)[C@@H](O)[C@H](O)[C@H]2O)cc(O)c1O
- H2O [water]: CHEBI:15377; formula H2O, charge 0; SMILES O
Right side:
- [N-(C-5-[deoxy-beta-D-glucosyl]-2,3-dihydroxybenzoyl)-L-serine]3 [[N-(C-5-[deoxy-β-D-glucosyl]-2,3-dihydroxybenzoyl)-L-serine]3]: CHEBI:143021; formula C48H58N3O31, charge -1; SMILES O=C(N[C@@H](COC(=O)[C@H](COC(=O)[C@H](CO)NC(=O)c1cc([C@@H]2O[C@H](CO)[C@@H](O)[C@H](O)[C@H]2O)cc(O)c1O)NC(=O)c1cc([C@@H]2O[C@H](CO)[C@@H](O)[C@H](O)[C@H]2O)cc(O)c1O)C(=O)[O-])c1cc([C@@H]2O[C@H](CO)[C@@H](O)[C@H](O)[C@H]2O)cc(O)c1O
- H(+) [hydron]: CHEBI:15378; formula H, charge 1; SMILES [H+]
Reaction SMILES (left to right): O=C(N[C@H]1COC(=O)[C@@H](NC(=O)C2=CC([C@@H]3O[C@H](CO)[C@@H](O)[C@H](O)[C@H]3O)=CC(O)=C2O)COC(=O)[C@@H](NC(=O)C2=C(O)C(O)=CC([C@@H]3O[C@H](CO)[C@@H](O)[C@H](O)[C@H]3O)=C2)COC1=O)C1=CC([C@@H]2O[C@H](CO)[C@@H](O)[C@H](O)[C@H]2O)=CC(O)=C1O.[H]O[H]>>O=C(N[C@@H](COC(=O)[C@H](COC(=O)[C@H](CO)NC(=O)C1=C(O)C(O)=CC([C@@H]2O[C@H](CO)[C@@H](O)[C@H](O)[C@H]2O)=C1)NC(=O)C1=C(O)C(O)=CC([C@@H]2O[C@H](CO)[C@@H](O)[C@H](O)[C@H]2O)=C1)C(=O)[O-])C1=C(O)C(O)=CC([C@@H]2O[C@H](CO)[C@@H](O)[C@H](O)[C@H]2O)=C1.[H+]
Status: approved, chemically balanced.
Cross-references: MetaCyc RXN-20014; KEGG R12474

Enzymes curated in Swiss-Prot (1 proteins, 1 organisms):
- Escherichia coli O6:H1 (strain CFT073 / ATCC 700928 / UPEC): iroE, Apo-salmochelin esterase (A0A0H2V871; physiological direction left-to-right; experimental; PMID:16076215)

Literature: PMID:16076215
